Mir181b-2 (MGI:MGI:3618736)
Organism: Mus musculus
Type: Gene Ontology causal activity model

Annotated activities:
- Mir181b-2 acts causally upstream of or within cellular response to lipopolysaccharide [direct assay: PMID 18762567]
- Mir181b-2 acts causally upstream of or within regulation of isotype switching [direct assay: PMID 18762567]
- Mir181b-2 acts causally upstream of or within long-term synaptic potentiation [expression pattern: PMID 25858512]
- Mir181b-2 acts causally upstream of or within negative regulation of gene expression [direct assay: PMID 18762567]